Nodal-Dependent Mesendoderm Specification Requires the Combinatorial Activities of FoxH1 and Eomesodermin
Nodal-Dependent Mesendoderm Specification Requires the Combinatorial Activities of FoxH1 and Eomesodermin. Christopher E. Slagle, et al. PLoS Genet. 2011 May;7(5):e1002072. PMC3102743, F7

Nodal signaling functions are partially separable according to the transcription factors used by the pathway. (A) FoxH1 is absolutely required for notochord specification and for the most anterior trunk somites, while Eomes is essential for nonaxial mesoderm induction upon loss of FoxH1 function. These two factors may cooperate in a wild-type embryo for normal nonaxial mesoderm induction, as loss of either alone does not have a significant impact on early marker expression (). (B) FoxH1 is not strictly required for the endoderm specification pathway, although it makes contributions to bon expression. Eomes is required both for bon initiation and for proper downstream endoderm marker expression, as has been demonstrated previously. (C) In the organizer, FoxH1, Eomes, and Bon function meet for full induction of marker expression and prechordal plate derivation.

Possible Homo sapiens genes, matched automatically to the figure's text: NODAL, FOXH1, EOMES, SOX17
